guanosine deoxyribonucleotides de novo biosynthesis II

Organism: Saccharomyces cerevisiae S288C
Source: YeastPathways SGD 22.5

Steps:
1. GDP + a reduced thioredoxin => dGDP + an oxidized thioredoxin + H2O (EC 1.17.4.1; GDPREDUCT-RXN)
   enzyme: GDP reductase, encoded by RNR2 (YJL026W) + RNR4 (YGR180C) + RNR1 (YER070W); evidence: experimental, PMID 10716984
2. dGDP + ATP => dGTP + ADP (EC 2.7.4.6; DGDPKIN-RXN)
   enzyme: dGDP kinase, encoded by YNK1 (YKL067W); Km dGDP 250 µM; evidence: experimental, PMID 1659321
3. formate + GTP + H+ => dGTP + CO2 + H2O (EC 1.1.98.6; RXN0-746)

Genes (8): RNR2, RNR4, RNR1, YNK1, RNR3, TRX1, TRX2, TRX3

Identifier: PWY-7222-1
Pathway class: Guanosine Deoxyribonucleotide De Novo Biosynthesis
Part of: superpathway of guanosine nucleotides de novo biosynthesis II
Linked pathways: GTP -> guanosine ribonucleotides de novo biosynthesis; GDP -> guanosine ribonucleotides de novo biosynthesis
